COX4I2 (Homo sapiens): relations recorded in Comparative Toxicogenomics Database
Gene-to-gene relations here were derived automatically, often by joining two papers through a shared chemical. They need not mean that one gene acts on the other.

COX4I2 has its expression controlled by PPARA [PMID 19710929].
COX4I2 is affected by aristolochic acid A [PMID 33212167]; benzo[a]pyrene [PMID 27901495]; nickel atom [PMID 25583101]; paracetamol [PMID 26690555]; pirinixic acid [PMID 19710929]; tebuconazole [PMID 30458266]; temozolomide [PMID 20870728].